Curated chemical-gene interactions, Comparative Toxicogenomics Database
Organism: Rattus norvegicus

The compound results in decreased activity of protein:
- Tpo (PMID 26884060)

Compound: di-(4-aminophenyl)ether (MeSH C015126)
